MNXR184998: 5-O-(4-coumaroyl)-D-quinate 3'-monooxygenase

Reaction: (E)-4-coumarate (MNXM1370019) + Reduced flavin (MNXM728242) + O2 (MNXM735438) = (E)-caffeate (MNXM1370997) + Flavin (MNXM729101) + H2O (WATER)
Not balanced or not checked.
Compounds:
- (E)-4-coumarate (MNXM1370019; chebi:12876), C9H7O3, charge -1, SMILES O=C([O-])/C=C/C1=CC=C(O)C=C1
- Reduced flavin (MNXM728242; seedM:cpd21035), C12H11N4O2*, charge 0, SMILES [*]N1C2=CC(C)=C(C)C=C2NC2C(=O)NC(=O)N=C21
- O2 (MNXM735438; chebi:15379), O2, charge 0, SMILES O=O
- (E)-caffeate (MNXM1370997; chebi:57770), C9H7O4, charge -1, SMILES O=C([O-])/C=C/C1=CC(O)=C(O)C=C1
- Flavin (MNXM729101; seedM:cpd11630), C12H9N4O2*, charge 0, SMILES [*]N1C2=CC(C)=C(C)C=C2N=C2C(=O)NC(=O)N=C21
- H2O (WATER; mnx:WATER), H2O, charge 0, SMILES [H]O[H]
EC numbers: 1.14.14.96 (5-O-(4-coumaroyl)-D-quinate 3'-monooxygenase)

The same reaction in each source database:
- ModelSEED rxn43159: O2 + 4-Coumarate + Reduced flavin = H2O + H+ + Caffeate + Flavin
